Organism: Homo sapiens
Source: CORUM
Cell line: in vitro
Purification: x-ray crystallography
Reference: PMID 32732395

Subunits (5):
- GNB1 (G protein subunit beta 1): Guanine nucleotide-binding protein G(I)/G(S)/G(T) subunit beta-1
- GCG (glucagon): Pro-glucagon
- GNAS (GNAS complex locus): Guanine nucleotide-binding protein G(s) subunit alpha isoforms short
- GCGR (glucagon receptor): Glucagon receptor
- GNG2 (G protein subunit gamma 2): Guanine nucleotide-binding protein G(I)/G(S)/G(O) subunit gamma-2

Complex: Glucagon-GCGR-Gs complex
The peptide hormone glucagon, released from the alpha cells of the pancreas in response to low blood glucose level, binds and activates the GCGR. Upon activation, GCGR predominantly interacts with the adenylyl cyclase stimulatory G protein, Gs, leading to increased cyclic adenosine monophosphate (cAMP) production. This signaling in turn drives glycogenolysis and gluconeogenesis and an increased hepatic glucose output (32732395). Pro-glucagon is post-translationally cleaved into several chains, the pro-glucagon-derived peptide in this complex is glucagon. A soluble glucagon analog, ZP3780, was used.
Synonyms: Glucagon-GCGR-GNAS-GNB1-GNG2 complex
Functions: G protein-coupled receptor signaling pathway; response to glucagon; glucose homeostasis
Disease: Because of its fundamental role in glucose homeostasis, GCGR represents an important therapeutic target for the treatment of severe hypoglycemia in diabetic patients (32732395).
